MNXR174947: oligopeptide-transporting ATPase

Reaction: H(+) [side 1] + ADP [side 1] + angiotensin-(1-7) [side 1] + phosphate [side 1] = ATP [side 1] + angiotensin-(1-7) [side 2] + H2O [side 1]
Mass and charge balanced. Transport between compartments.
EC numbers: 3.6.3.23 (Transferred entry: 7.4.2.6)

The same reaction in each source database:
- ModelSEED rxn18634 (oligopeptide-transporting ATPase; 3.6.3.23-RXN.ce.metaexp.CPD-12083_CPD-12083; ATP phosphohydrolase (oligopeptide-importing); oligopeptide permease): H2O [inside] + ATP [inside] + Angiotensin (1-7) [outside] = ADP [inside] + Phosphate [inside] + H+ [inside] + Angiotensin (1-7) [inside]
